Target: GPX2
Organism: Homo sapiens
Identifier: P18283
Protein name: Glutathione peroxidase 2

Regulation collected from pathway and interaction resources:
- NFE2L2 (Nuclear factor erythroid 2-related factor 2) acts on GPX2 [SPIKE; PMID 15923610]
- Signalling regulators without a cited paper, each activates GPX2: TP63 [Wang]
- NFE2L2 (Nuclear factor erythroid 2-related factor 2) induces transcription of GPX2 [ExTRI, HOCOMOCO, JASPAR, PAZAR, DoRothEA confidence C; PMID 16794261, 15923610]
- CTNNB1 (Catenin beta-1) induces transcription of GPX2 [TFactS; PMID 12782598]
- FOXP3 (Forkhead box protein P3) regulates transcription of GPX2 [HTRIdb; PMID 20554955]
- hsa-miR-17-3p;hsa-miR-17* targets the mRNA of GPX2 [miRTarBase; PMID 21203553]

Intercellular roles and location: intracellular